Pathway: ADP-L-glycero-beta-D-manno-heptose biosynthesis
Organism: Neisseria meningitidis serogroup C (strain 053442)

Class: Nucleotide-sugar biosynthesis

Sub-pathway: ADP-L-glycero-beta-D-manno-heptose from D-glycero-beta-D-manno-heptose 7-phosphate
Step 4 of 4: ADP-L-glycero-D-manno-heptose-6-epimerase, gene hldD (NMCC_0789), UniProt A9M3Q7, EC 5.1.3.20
  ADP-D-glycero-beta-D-manno-heptose = ADP-L-glycero-beta-D-manno-heptose [RHEA:17577]
  Cofactors: NADP(+)
  Function: Catalyzes the interconversion between ADP-D-glycero-beta-D-manno-heptose and ADP-L-glycero-beta-D-manno-heptose via an epimerization at carbon 6 of the heptose.
  Evidence for the pathway: by sequence model
